HOXC6 (homeobox C6)
Signalling relations curated in SPIKE. Organism: Homo sapiens.

Upstream: MEN1 activates (+) HOXC6 by transcription regulation [Hughes 2004, PMID 14992727]
Upstream: HELLS inhibits (-) HOXC6 by transcription regulation [Tao 2010, PMID 20161795]